Curated chemical-gene interactions, Comparative Toxicogenomics Database
Organism: Grapholita molesta

The compound results in decreased activity of protein:
- GSTD1 (PMID 30387866)

Compound: chlorbenzuron (MeSH C000608332)
